Curated chemical-gene interactions, Comparative Toxicogenomics Database
Organism: Mus musculus

Effects on cell and tissue processes:
- the compound results in decreased retinoic acid receptor signaling pathway, in Embryo, Mammalian, Mesoderm, Multipotent Stem Cells (PMID 31652400)
- the compound results in decreased smoothened signaling pathway, in 3T3 Cells (PMID 31652400)

Compound: triphenyltin fluoride (MeSH C033303)
